Pathway: Cardiac muscle contraction
KEGG reference pathway map04260
Class: Organismal Systems > Circulatory system

Contraction of the heart is a complex process initiated by the electrical excitation of cardiac myocytes (excitation-contraction coupling, ECC). In cardiac myocytes, Ca2+ influx induced by activation of voltage-dependent L-type Ca channels (DHP receptors) upon membrane depolarization triggers the release of Ca2+ via Ca2+ release channels (ryanodine receptors) of sarcoplasmic reticulum (SR) through a Ca2+ -induced Ca release (CICR) mechanism. Ca2+ ions released via the CICR mechanism diffuse through the cytosolic space to contractile proteins to bind to troponinC resulting in the release of inhibition induced by troponinI. The Ca2+ binding to troponinC thereby triggers the sliding of thin and thick filaments, that is, the activation of a crossbridge and subsequent cardiac force development and/or cell shortening. Recovery occurs as Ca2+ is pumped out of the cell by the Na+/Ca2+ exchanger (NCX) or is returned to the sarcoplasmic reticulum (SR) by sarco(endo)plasmic Ca2+ -ATPase (SERCA) pumps on the non-junctional region of the SR.

[Interactions and regulation]
* The complex of TRDN + ASPH + RYR2 binds CASQ2.
* TRDN binds HRC.
* HRC binds ATP2A.
* Calcium cation binds TNNC1.
* TNNC1 binds TNNI3 and TNNT2.
* TNNI3 binds TNNT2.
* TNNI3 dissociates from ACTC1.
* TNNT2 binds TPM1 group (TPM1, TPM2, TPM3, TPM4).
* TPM1 group binds ACTC1.
* ACTC1 binds MYH6_7 group (MYH6_7, MYL2, MYL3, MYL4).
* Calcium cation dissociates from TNNC1.
* TNNI3 binds ACTC1.
* TNNT2 binds TNNC1.
* ACTC1 dissociates from MYH6_7 group.

[Orthologs on the map]
* ubiquinol-cytochrome c reductase iron-sulfur subunit (UQCRFS1, RIP1, K00411) [EC 7.1.1.8]: human UQCRFS1; budding yeast RIP1
* ubiquinol-cytochrome c reductase cytochrome b subunit (CYTB, petB, K00412): human MT-CYB; budding yeast COB, BI2, BI3, BI4
* ubiquinol-cytochrome c reductase cytochrome c1 subunit (CYC1, CYT1, K00413): human CYC1; budding yeast CYT1
* ubiquinol-cytochrome c reductase core subunit 1 (QCR1, UQCRC1, K00414): human UQCRC1; budding yeast COR1
* ubiquinol-cytochrome c reductase core subunit 2 (QCR2, UQCRC2, K00415): human UQCRC2; budding yeast QCR2
* ubiquinol-cytochrome c reductase subunit 6 (QCR6, UQCRH, K00416): human UQCRHL, UQCRH; budding yeast QCR6
* ubiquinol-cytochrome c reductase subunit 7 (QCR7, UQCRB, K00417): human UQCRB; budding yeast QCR7
* ubiquinol-cytochrome c reductase subunit 8 (QCR8, UQCRQ, K00418): human UQCRQ; budding yeast QCR8
* ubiquinol-cytochrome c reductase subunit 9 (QCR9, UCRC, K00419): human UQCR10; budding yeast QCR9
* ubiquinol-cytochrome c reductase subunit 10 (QCR10, UQCR, K00420): human UQCR11; budding yeast QCR10
* aspartate beta-hydroxylase (ASPH, K00476) [EC 1.14.11.16]: human ASPH
* sodium/potassium-transporting ATPase subunit gamma (FXYD domain-containing ion transport regulator 2) (FXYD2, ATP1G1, K01538): human FXYD2
* sodium/potassium-transporting ATPase subunit alpha (ATP1A, K01539) [EC 7.2.2.13]: human ATP1A1, ATP1A2, ATP1A3, ATP1A4
* sodium/potassium-transporting ATPase subunit beta (ATP1B, CD298, K01540): human ATP1B4, ATP1B1, ATP1B2, ATP1B3
* cytochrome c oxidase subunit 1 (COX1, K02256) [EC 7.1.1.9]: human MT-CO1; budding yeast COX1, AI4, AI5_ALPHA
* cytochrome c oxidase subunit 2 (COX2, K02261): human MT-CO2; budding yeast COX2
* cytochrome c oxidase subunit 3 (COX3, K02262): human MT-CO3; budding yeast COX3
* cytochrome c oxidase subunit 4 (COX4, K02263): human COX4I1, COX4I2; budding yeast COX5B, COX5A
* cytochrome c oxidase subunit 5a (COX5A, K02264): human COX5A; budding yeast COX6
* cytochrome c oxidase subunit 5b (COX5B, K02265): human COX5B; budding yeast COX4
* cytochrome c oxidase subunit 6a (COX6A, K02266): human COX6A1, COX6A2; budding yeast COX13
* cytochrome c oxidase subunit 6b (COX6B, K02267): human COX6B2, COX6B1; budding yeast COX12
* cytochrome c oxidase subunit 6c (COX6C, K02268): human COX6C
* cytochrome c oxidase subunit 7a (COX7A, K02270): human COX7A1, COX7A2, COX7A2L
* cytochrome c oxidase subunit 7b (COX7B, K02271): human COX7B, COX7B2
* cytochrome c oxidase subunit 7c (COX7C, K02272): human COX7C; budding yeast COX8
* cytochrome c oxidase subunit 8 (COX8, K02273): human COX8A, COX8C
* voltage-dependent calcium channel L type alpha-1C (CACNA1C, CAV1.2, K04850): human CACNA1C
* voltage-dependent calcium channel L type alpha-1D (CACNA1D, CAV1.3, K04851): human CACNA1D
* voltage-dependent calcium channel L type alpha-1F (CACNA1F, CAV1.4, K04853): human CACNA1F
* voltage-dependent calcium channel L type alpha-1S (CACNA1S, CAV1.1, K04857): human CACNA1S
* voltage-dependent calcium channel alpha-2/delta-1 (CACNA2D1, K04858): human CACNA2D1
* voltage-dependent calcium channel alpha-2/delta-2 (CACNA2D2, K04859): human CACNA2D2
* voltage-dependent calcium channel alpha-2/delta-3 (CACNA2D3, K04860): human CACNA2D3
* voltage-dependent calcium channel alpha-2/delta-4 (CACNA2D4, K04861): human CACNA2D4
* voltage-dependent calcium channel beta-1 (CACNB1, K04862): human CACNB1
* voltage-dependent calcium channel beta-2 (CACNB2, K04863): human CACNB2
* voltage-dependent calcium channel beta-3 (CACNB3, K04864): human CACNB3
* voltage-dependent calcium channel beta-4 (CACNB4, K04865): human CACNB4
* voltage-dependent calcium channel gamma-1 (CACNG1, K04866): human CACNG1
* voltage-dependent calcium channel gamma-2 (CACNG2, K04867): human CACNG2
* voltage-dependent calcium channel gamma-3 (CACNG3, K04868): human CACNG3
* voltage-dependent calcium channel gamma-4 (CACNG4, K04869): human CACNG4
* voltage-dependent calcium channel gamma-5 (CACNG5, K04870): human CACNG5
* voltage-dependent calcium channel gamma-6 (CACNG6, K04871): human CACNG6
* voltage-dependent calcium channel gamma-7 (CACNG7, K04872): human CACNG7
* voltage-dependent calcium channel gamma-8 (CACNG8, K04873): human CACNG8
* ryanodine receptor 2 (RYR2, K04962): human RYR2
* solute carrier family 9 (sodium/hydrogen exchanger), member 1 (SLC9A1, NHE1, K05742): human SLC9A1
* solute carrier family 8 (sodium/calcium exchanger) (SLC8A, NCX, K05849): human SLC8A2, SLC8A1, SLC8A3
* P-type Ca2+ transporter type 2A (ATP2A, K05853) [EC 7.2.2.10]: human ATP2A1, ATP2A2, ATP2A3
* troponin C, slow skeletal and cardiac muscles (TNNC1, K05865): human TNNC1
* tropomyosin 3 (TPM3, K09290): human TPM3
* myosin regulatory light chain 2 (MYL2, K10351): human MYL2
* tropomyosin 1 (TPM1, K10373): human TPM1
* tropomyosin 2 (TPM2, K10374): human TPM2
* tropomyosin 4 (TPM4, K10375): human TPM4
* solute carrier family 9 (sodium/hydrogen exchanger), member 6/7 (SLC9A6_7, NHE6_7, K12041): human SLC9A6, SLC9A7; budding yeast NHX1
* troponin I, cardiac muscle (TNNI3, K12044): human TNNI3
* troponin T, cardiac muscle (TNNT2, K12045): human TNNT2
* actin, alpha cardiac muscle (ACTC1, K12314): human ACTC1
* myosin light chain 3 (MYL3, K12749): human MYL3
* myosin light chain 4 (MYL4, K12750): human MYL4
* myosin heavy chain 6/7 (MYH6_7, K17751): human MYH6, MYH7
* calsequestrin 2 (CASQ2, K23445): human CASQ2
* triadin (TRDN, K23449): human TRDN
* sarcoplasmic reticulum histidine-rich calcium-binding protein (HRC, K23450): human HRC

[Compounds]
* Calcium cation (C00076)
* H+ (C00080)
* Potassium cation (C00238)
* Sodium cation (C01330)

[Related pathways]
* Calcium signaling pathway (map04020)

[Cross-references]
* GO: 0060048

[References]
* Bers DM. Calcium cycling and signaling in cardiac myocytes. Annu Rev Physiol 70:23-49 (2008) doi:10.1146/annurev.physiol.70.113006.100455
* Bers DM. Cardiac excitation-contraction coupling. Nature 415:198-205 (2002) doi:10.1038/415198a
* Endoh M. Signal transduction and Ca2+ signaling in intact myocardium. J Pharmacol Sci 100:525-37 (2006) doi:10.1254/jphs.CPJ06009X
* Endoh M. Cardiac Ca2+ signaling and Ca2+ sensitizers. Circ J 72:1915-25 (2008) doi:10.1253/circj.CJ-08-0838
* Bers DM and Despa S. Cardiac myocytes Ca2+ and Na+ regulation in normal and failing hearts. J Pharmacol Sci 100:315-22 (2006) doi:10.1254/jphs.CPJ06001X
* Gordon AM et al. Regulation of contraction in striated muscle. Physiol Rev 80:853-924 (2000) doi:10.1152/physrev.2000.80.2.853
* Phrommintikul A and Chattipakorn N. Roles of cardiac ryanodine receptor in heart failure and sudden cardiac death. Int J Cardiol 112:142-52 (2006) doi:10.1016/j.ijcard.2005.11.106
* Lacinova L. Voltage-dependent calcium channels. Gen Physiol Biophys 24 Suppl 1:1-78 (2005)
* Lingrel J et al. Functional roles of the alpha isoforms of the Na,K-ATPase. Ann N Y Acad Sci 986:354-9 (2003) doi:10.1111/j.1749-6632.2003.tb07214.x
* Berg JS et al. A millennial myosin census. Mol Biol Cell 12:780-94 (2001) doi:10.1091/mbc.12.4.780
* Parmacek MS and Solaro RJ. Biology of the troponin complex in cardiac myocytes. Prog Cardiovasc Dis 47:159-76 (2004) doi:10.1016/j.pcad.2004.07.003
* Yamashita H et al. Myosin light chain isoforms modify force-generating ability of cardiac myosin by changing the kinetics of actin-myosin interaction. Cardiovasc Res 60:580-8 (2003) doi:10.1016/j.cardiores.2003.09.011
* Pritchard TJ and Kranias EG. Junctin and the histidine-rich Ca2+ binding protein: potential roles in heart failure and arrhythmogenesis. J Physiol 587:3125-33 (2009) doi:10.1113/jphysiol.2009.172171
* Landstrom AP et al. Calcium Signaling and Cardiac Arrhythmias. Circ Res 120:1969-1993 (2017) doi:10.1161/CIRCRESAHA.117.310083
* PubMed ids linked to this entry: 10747208, 11294886, 11805843, 12763850, 14659803, 15736582, 16096350, 16552170, 16701909, 16799263, 17988210, 18981594, 19403607, 28596175
